Deacylation: reactions of human microbiome metabolites

Source: MiMeDB, the Microbial Metabolites Database

Reactions (main precursor => main product)
CL(12:0/14:1(9Z)/15:1(11Z)/23:1(11Z)) => 2-MLCL(12:0/0:0/15:1(11Z)/23:1(11Z)); enzyme: Cardiolipin-specific deacylase 1, mitochondrial; found in 2 microbes, among them Saccharomyces cerevisiae, Schizosaccharomyces pombe; source RHEA
CL(12:0/14:1(9Z)/15:1(11Z)/23:1(9Z)) => 2-MLCL(12:0/0:0/15:1(11Z)/23:1(9Z)); enzyme: Cardiolipin-specific deacylase 1, mitochondrial; found in 2 microbes, among them Saccharomyces cerevisiae, Schizosaccharomyces pombe; source RHEA
CL(12:0/14:1(9Z)/15:1(11Z)/25:0) => 2-MLCL(12:0/0:0/15:1(11Z)/25:0); enzyme: Cardiolipin-specific deacylase 1, mitochondrial; found in 2 microbes, among them Saccharomyces cerevisiae, Schizosaccharomyces pombe; source RHEA
CL(12:0/14:1(9Z)/15:1(11Z)/25:1(11Z)) => 2-MLCL(12:0/0:0/15:1(11Z)/25:1(11Z)); enzyme: Cardiolipin-specific deacylase 1, mitochondrial; found in 2 microbes, among them Saccharomyces cerevisiae, Schizosaccharomyces pombe; source RHEA
CL(12:0/14:1(9Z)/15:1(11Z)/25:1(9Z)) => 2-MLCL(12:0/0:0/15:1(11Z)/25:1(9Z)); enzyme: Cardiolipin-specific deacylase 1, mitochondrial; found in 2 microbes, among them Saccharomyces cerevisiae, Schizosaccharomyces pombe; source RHEA
CL(12:0/14:1(9Z)/15:1(11Z)/27:0) => 2-MLCL(12:0/0:0/15:1(11Z)/27:0); enzyme: Cardiolipin-specific deacylase 1, mitochondrial; found in 2 microbes, among them Saccharomyces cerevisiae, Schizosaccharomyces pombe; source RHEA
CL(12:0/14:1(9Z)/15:1(11Z)/27:1(11Z)) => 2-MLCL(12:0/0:0/15:1(11Z)/27:1(11Z)); enzyme: Cardiolipin-specific deacylase 1, mitochondrial; found in 2 microbes, among them Saccharomyces cerevisiae, Schizosaccharomyces pombe; source RHEA
CL(12:0/14:1(9Z)/15:1(11Z)/27:1(9Z)) => 2-MLCL(12:0/0:0/15:1(11Z)/27:1(9Z)); enzyme: Cardiolipin-specific deacylase 1, mitochondrial; found in 2 microbes, among them Saccharomyces cerevisiae, Schizosaccharomyces pombe; source RHEA
CL(12:0/14:1(9Z)/15:1(11Z)/29:0) => 2-MLCL(12:0/0:0/15:1(11Z)/29:0); enzyme: Cardiolipin-specific deacylase 1, mitochondrial; found in 2 microbes, among them Saccharomyces cerevisiae, Schizosaccharomyces pombe; source RHEA
CL(12:0/14:1(9Z)/15:1(9Z)/23:1(11Z)) => 2-MLCL(12:0/0:0/15:1(9Z)/23:1(11Z)); enzyme: Cardiolipin-specific deacylase 1, mitochondrial; found in 2 microbes, among them Saccharomyces cerevisiae, Schizosaccharomyces pombe; source RHEA
CL(12:0/14:1(9Z)/15:1(9Z)/23:1(9Z)) => 2-MLCL(12:0/0:0/15:1(9Z)/23:1(9Z)); enzyme: Cardiolipin-specific deacylase 1, mitochondrial; found in 2 microbes, among them Saccharomyces cerevisiae, Schizosaccharomyces pombe; source RHEA
CL(12:0/14:1(9Z)/15:1(9Z)/25:0) => 2-MLCL(12:0/0:0/15:1(9Z)/25:0); enzyme: Cardiolipin-specific deacylase 1, mitochondrial; found in 2 microbes, among them Saccharomyces cerevisiae, Schizosaccharomyces pombe; source RHEA
CL(12:0/14:1(9Z)/15:1(9Z)/25:1(11Z)) => 2-MLCL(12:0/0:0/15:1(9Z)/25:1(11Z)); enzyme: Cardiolipin-specific deacylase 1, mitochondrial; found in 2 microbes, among them Saccharomyces cerevisiae, Schizosaccharomyces pombe; source RHEA
CL(12:0/14:1(9Z)/15:1(9Z)/25:1(9Z)) => 2-MLCL(12:0/0:0/15:1(9Z)/25:1(9Z)); enzyme: Cardiolipin-specific deacylase 1, mitochondrial; found in 2 microbes, among them Saccharomyces cerevisiae, Schizosaccharomyces pombe; source RHEA
CL(12:0/14:1(9Z)/15:1(9Z)/27:0) => 2-MLCL(12:0/0:0/15:1(9Z)/27:0); enzyme: Cardiolipin-specific deacylase 1, mitochondrial; found in 2 microbes, among them Saccharomyces cerevisiae, Schizosaccharomyces pombe; source RHEA
CL(12:0/14:1(9Z)/16:1(11Z)/20:1(13Z)) => 2-MLCL(12:0/0:0/16:1(11Z)/20:1(13Z)); enzyme: Cardiolipin-specific deacylase 1, mitochondrial; found in 2 microbes, among them Saccharomyces cerevisiae, Schizosaccharomyces pombe; source RHEA
CL(12:0/14:1(9Z)/16:1(11Z)/22:0) => 2-MLCL(12:0/0:0/16:1(11Z)/22:0); enzyme: Cardiolipin-specific deacylase 1, mitochondrial; found in 2 microbes, among them Saccharomyces cerevisiae, Schizosaccharomyces pombe; source RHEA
CL(12:0/14:1(9Z)/16:1(11Z)/22:1(11Z)) => 2-MLCL(12:0/0:0/16:1(11Z)/22:1(11Z)); enzyme: Cardiolipin-specific deacylase 1, mitochondrial; found in 2 microbes, among them Saccharomyces cerevisiae, Schizosaccharomyces pombe; source RHEA
CL(12:0/14:1(9Z)/16:1(11Z)/22:1(9Z)) => 2-MLCL(12:0/0:0/16:1(11Z)/22:1(9Z)); enzyme: Cardiolipin-specific deacylase 1, mitochondrial; found in 2 microbes, among them Saccharomyces cerevisiae, Schizosaccharomyces pombe; source RHEA
CL(12:0/14:1(9Z)/16:1(11Z)/24:0) => 2-MLCL(12:0/0:0/16:1(11Z)/24:0); enzyme: Cardiolipin-specific deacylase 1, mitochondrial; found in 2 microbes, among them Saccharomyces cerevisiae, Schizosaccharomyces pombe; source RHEA
CL(12:0/14:1(9Z)/16:1(11Z)/24:1(11Z)) => 2-MLCL(12:0/0:0/16:1(11Z)/24:1(11Z)); enzyme: Cardiolipin-specific deacylase 1, mitochondrial; found in 2 microbes, among them Saccharomyces cerevisiae, Schizosaccharomyces pombe; source RHEA
CL(12:0/14:1(9Z)/16:1(11Z)/24:1(9Z)) => 2-MLCL(12:0/0:0/16:1(11Z)/24:1(9Z)); enzyme: Cardiolipin-specific deacylase 1, mitochondrial; found in 2 microbes, among them Saccharomyces cerevisiae, Schizosaccharomyces pombe; source RHEA
CL(12:0/14:1(9Z)/16:1(11Z)/26:0) => 2-MLCL(12:0/0:0/16:1(11Z)/26:0); enzyme: Cardiolipin-specific deacylase 1, mitochondrial; found in 2 microbes, among them Saccharomyces cerevisiae, Schizosaccharomyces pombe; source RHEA
CL(12:0/14:1(9Z)/16:1(11Z)/26:1(11Z)) => 2-MLCL(12:0/0:0/16:1(11Z)/26:1(11Z)); enzyme: Cardiolipin-specific deacylase 1, mitochondrial; found in 2 microbes, among them Saccharomyces cerevisiae, Schizosaccharomyces pombe; source RHEA
CL(12:0/14:1(9Z)/16:1(11Z)/28:0) => 2-MLCL(12:0/0:0/16:1(11Z)/28:0); enzyme: Cardiolipin-specific deacylase 1, mitochondrial; found in 2 microbes, among them Saccharomyces cerevisiae, Schizosaccharomyces pombe; source RHEA
CL(12:0/14:1(9Z)/16:1(11Z)/28:1(11Z)) => 2-MLCL(12:0/0:0/16:1(11Z)/28:1(11Z)); enzyme: Cardiolipin-specific deacylase 1, mitochondrial; found in 2 microbes, among them Saccharomyces cerevisiae, Schizosaccharomyces pombe; source RHEA
CL(12:0/14:1(9Z)/16:1(11Z)/30:0) => 2-MLCL(12:0/0:0/16:1(11Z)/30:0); enzyme: Cardiolipin-specific deacylase 1, mitochondrial; found in 2 microbes, among them Saccharomyces cerevisiae, Schizosaccharomyces pombe; source RHEA
CL(12:0/14:1(9Z)/16:1(9Z)/18:0) => 2-MLCL(12:0/0:0/16:1(9Z)/18:0); enzyme: Cardiolipin-specific deacylase 1, mitochondrial; found in 2 microbes, among them Saccharomyces cerevisiae, Schizosaccharomyces pombe; source RHEA
CL(12:0/14:1(9Z)/16:1(9Z)/18:1(11Z)) => 2-MLCL(12:0/0:0/16:1(9Z)/18:1(11Z)); enzyme: Cardiolipin-specific deacylase 1, mitochondrial; found in 2 microbes, among them Saccharomyces cerevisiae, Schizosaccharomyces pombe; source RHEA
CL(12:0/14:1(9Z)/16:1(9Z)/18:1(9Z)) => 2-MLCL(12:0/0:0/16:1(9Z)/18:1(9Z)); enzyme: Cardiolipin-specific deacylase 1, mitochondrial; found in 2 microbes, among them Saccharomyces cerevisiae, Schizosaccharomyces pombe; source RHEA
CL(12:0/14:1(9Z)/16:1(9Z)/20:0) => 2-MLCL(12:0/0:0/16:1(9Z)/20:0); enzyme: Cardiolipin-specific deacylase 1, mitochondrial; found in 2 microbes, among them Saccharomyces cerevisiae, Schizosaccharomyces pombe; source RHEA
CL(12:0/14:1(9Z)/16:1(9Z)/20:1(11Z)) => 2-MLCL(12:0/0:0/16:1(9Z)/20:1(11Z)); enzyme: Cardiolipin-specific deacylase 1, mitochondrial; found in 2 microbes, among them Saccharomyces cerevisiae, Schizosaccharomyces pombe; source RHEA
CL(12:0/14:1(9Z)/16:1(9Z)/20:1(13Z)) => 2-MLCL(12:0/0:0/16:1(9Z)/20:1(13Z)); enzyme: Cardiolipin-specific deacylase 1, mitochondrial; found in 2 microbes, among them Saccharomyces cerevisiae, Schizosaccharomyces pombe; source RHEA
CL(12:0/14:1(9Z)/16:1(9Z)/22:0) => 2-MLCL(12:0/0:0/16:1(9Z)/22:0); enzyme: Cardiolipin-specific deacylase 1, mitochondrial; found in 2 microbes, among them Saccharomyces cerevisiae, Schizosaccharomyces pombe; source RHEA
CL(12:0/14:1(9Z)/16:1(9Z)/22:1(11Z)) => 2-MLCL(12:0/0:0/16:1(9Z)/22:1(11Z)); enzyme: Cardiolipin-specific deacylase 1, mitochondrial; found in 2 microbes, among them Saccharomyces cerevisiae, Schizosaccharomyces pombe; source RHEA
CL(12:0/14:1(9Z)/16:1(9Z)/22:1(9Z)) => 2-MLCL(12:0/0:0/16:1(9Z)/22:1(9Z)); enzyme: Cardiolipin-specific deacylase 1, mitochondrial; found in 2 microbes, among them Saccharomyces cerevisiae, Schizosaccharomyces pombe; source RHEA
CL(12:0/14:1(9Z)/16:1(9Z)/24:0) => 2-MLCL(12:0/0:0/16:1(9Z)/24:0); enzyme: Cardiolipin-specific deacylase 1, mitochondrial; found in 2 microbes, among them Saccharomyces cerevisiae, Schizosaccharomyces pombe; source RHEA
CL(12:0/14:1(9Z)/16:1(9Z)/24:1(11Z)) => 2-MLCL(12:0/0:0/16:1(9Z)/24:1(11Z)); enzyme: Cardiolipin-specific deacylase 1, mitochondrial; found in 2 microbes, among them Saccharomyces cerevisiae, Schizosaccharomyces pombe; source RHEA
CL(12:0/14:1(9Z)/16:1(9Z)/24:1(9Z)) => 2-MLCL(12:0/0:0/16:1(9Z)/24:1(9Z)); enzyme: Cardiolipin-specific deacylase 1, mitochondrial; found in 2 microbes, among them Saccharomyces cerevisiae, Schizosaccharomyces pombe; source RHEA
CL(12:0/14:1(9Z)/16:1(9Z)/26:0) => 2-MLCL(12:0/0:0/16:1(9Z)/26:0); enzyme: Cardiolipin-specific deacylase 1, mitochondrial; found in 2 microbes, among them Saccharomyces cerevisiae, Schizosaccharomyces pombe; source RHEA
CL(12:0/14:1(9Z)/20:1(11Z)/20:1(11Z)) => 2-MLCL(12:0/0:0/20:1(11Z)/20:1(11Z)); enzyme: Cardiolipin-specific deacylase 1, mitochondrial; found in 2 microbes, among them Saccharomyces cerevisiae, Schizosaccharomyces pombe; source RHEA
CL(12:0/14:1(9Z)/20:1(11Z)/20:1(13Z)) => 2-MLCL(12:0/0:0/20:1(11Z)/20:1(13Z)); enzyme: Cardiolipin-specific deacylase 1, mitochondrial; found in 2 microbes, among them Saccharomyces cerevisiae, Schizosaccharomyces pombe; source RHEA
CL(12:0/14:1(9Z)/20:1(13Z)/20:1(11Z)) => 2-MLCL(12:0/0:0/20:1(13Z)/20:1(11Z)); enzyme: Cardiolipin-specific deacylase 1, mitochondrial; found in 2 microbes, among them Saccharomyces cerevisiae, Schizosaccharomyces pombe; source RHEA
CL(12:0/14:1(9Z)/20:1(13Z)/20:1(13Z)) => 2-MLCL(12:0/0:0/20:1(13Z)/20:1(13Z)); enzyme: Cardiolipin-specific deacylase 1, mitochondrial; found in 2 microbes, among them Saccharomyces cerevisiae, Schizosaccharomyces pombe; source RHEA
CL(12:0/14:1(9Z)/22:1(9Z)/24:0) => 2-MLCL(12:0/0:0/22:1(9Z)/24:0); enzyme: Cardiolipin-specific deacylase 1, mitochondrial; found in 2 microbes, among them Saccharomyces cerevisiae, Schizosaccharomyces pombe; source RHEA
CL(12:0/14:1(9Z)/22:1(9Z)/24:1(11Z)) => 2-MLCL(12:0/0:0/22:1(9Z)/24:1(11Z)); enzyme: Cardiolipin-specific deacylase 1, mitochondrial; found in 2 microbes, among them Saccharomyces cerevisiae, Schizosaccharomyces pombe; source RHEA
CL(12:0/14:1(9Z)/22:1(9Z)/24:1(9Z)) => 2-MLCL(12:0/0:0/22:1(9Z)/24:1(9Z)); enzyme: Cardiolipin-specific deacylase 1, mitochondrial; found in 2 microbes, among them Saccharomyces cerevisiae, Schizosaccharomyces pombe; source RHEA
CL(12:0/14:1(9Z)/23:1(11Z)/23:1(11Z)) => 2-MLCL(23:1(11Z)/23:1(11Z)/12:0/0:0); enzyme: Cardiolipin-specific deacylase 1, mitochondrial; found in 2 microbes, among them Saccharomyces cerevisiae, Schizosaccharomyces pombe; source RHEA
CL(12:0/14:1(9Z)/23:1(11Z)/23:1(9Z)) => 2-MLCL(23:1(11Z)/23:1(9Z)/12:0/0:0); enzyme: Cardiolipin-specific deacylase 1, mitochondrial; found in 2 microbes, among them Saccharomyces cerevisiae, Schizosaccharomyces pombe; source RHEA
CL(12:0/14:1(9Z)/23:1(9Z)/23:1(11Z)) => 2-MLCL(23:1(9Z)/23:1(11Z)/12:0/0:0); enzyme: Cardiolipin-specific deacylase 1, mitochondrial; found in 2 microbes, among them Saccharomyces cerevisiae, Schizosaccharomyces pombe; source RHEA
CL(12:0/14:1(9Z)/23:1(9Z)/23:1(9Z)) => 2-MLCL(23:1(9Z)/23:1(9Z)/12:0/0:0); enzyme: Cardiolipin-specific deacylase 1, mitochondrial; found in 2 microbes, among them Saccharomyces cerevisiae, Schizosaccharomyces pombe; source RHEA
CL(12:0/15:0/12:0/15:0) => 2-MLCL(12:0/0:0/12:0/15:0); enzyme: Cardiolipin-specific deacylase 1, mitochondrial; found in 2 microbes, among them Saccharomyces cerevisiae, Schizosaccharomyces pombe; source RHEA
CL(12:0/15:0/15:0/16:0) => 2-MLCL(12:0/0:0/15:0/16:0); enzyme: Cardiolipin-specific deacylase 1, mitochondrial; found in 2 microbes, among them Saccharomyces cerevisiae, Schizosaccharomyces pombe; source RHEA
CL(12:0/15:0/15:0/18:0) => 2-MLCL(12:0/0:0/15:0/18:0); enzyme: Cardiolipin-specific deacylase 1, mitochondrial; found in 2 microbes, among them Saccharomyces cerevisiae, Schizosaccharomyces pombe; source RHEA
CL(12:0/15:0/15:0/18:1(11Z)) => 2-MLCL(12:0/0:0/15:0/18:1(11Z)); enzyme: Cardiolipin-specific deacylase 1, mitochondrial; found in 2 microbes, among them Saccharomyces cerevisiae, Schizosaccharomyces pombe; source RHEA
CL(12:0/15:0/15:0/18:1(9Z)) => 2-MLCL(12:0/0:0/15:0/18:1(9Z)); enzyme: Cardiolipin-specific deacylase 1, mitochondrial; found in 2 microbes, among them Saccharomyces cerevisiae, Schizosaccharomyces pombe; source RHEA
CL(12:0/15:0/15:0/20:0) => 2-MLCL(12:0/0:0/15:0/20:0); enzyme: Cardiolipin-specific deacylase 1, mitochondrial; found in 2 microbes, among them Saccharomyces cerevisiae, Schizosaccharomyces pombe; source RHEA
CL(12:0/15:0/15:0/20:1(11Z)) => 2-MLCL(12:0/0:0/15:0/20:1(11Z)); enzyme: Cardiolipin-specific deacylase 1, mitochondrial; found in 2 microbes, among them Saccharomyces cerevisiae, Schizosaccharomyces pombe; source RHEA
CL(12:0/15:0/15:0/20:1(13Z)) => 2-MLCL(12:0/0:0/15:0/20:1(13Z)); enzyme: Cardiolipin-specific deacylase 1, mitochondrial; found in 2 microbes, among them Saccharomyces cerevisiae, Schizosaccharomyces pombe; source RHEA
CL(12:0/15:0/15:0/22:0) => 2-MLCL(12:0/0:0/15:0/22:0); enzyme: Cardiolipin-specific deacylase 1, mitochondrial; found in 2 microbes, among them Saccharomyces cerevisiae, Schizosaccharomyces pombe; source RHEA
CL(12:0/15:0/15:0/22:1(11Z)) => 2-MLCL(12:0/0:0/15:0/22:1(11Z)); enzyme: Cardiolipin-specific deacylase 1, mitochondrial; found in 2 microbes, among them Saccharomyces cerevisiae, Schizosaccharomyces pombe; source RHEA
CL(12:0/15:0/15:0/22:1(9Z)) => 2-MLCL(12:0/0:0/15:0/22:1(9Z)); enzyme: Cardiolipin-specific deacylase 1, mitochondrial; found in 2 microbes, among them Saccharomyces cerevisiae, Schizosaccharomyces pombe; source RHEA
CL(12:0/15:0/15:0/24:0) => 2-MLCL(12:0/0:0/15:0/24:0); enzyme: Cardiolipin-specific deacylase 1, mitochondrial; found in 2 microbes, among them Saccharomyces cerevisiae, Schizosaccharomyces pombe; source RHEA
CL(12:0/15:0/15:0/24:1(11Z)) => 2-MLCL(12:0/0:0/15:0/24:1(11Z)); enzyme: Cardiolipin-specific deacylase 1, mitochondrial; found in 2 microbes, among them Saccharomyces cerevisiae, Schizosaccharomyces pombe; source RHEA
CL(12:0/15:0/15:0/24:1(9Z)) => 2-MLCL(12:0/0:0/15:0/24:1(9Z)); enzyme: Cardiolipin-specific deacylase 1, mitochondrial; found in 2 microbes, among them Saccharomyces cerevisiae, Schizosaccharomyces pombe; source RHEA
CL(12:0/15:0/15:0/26:0) => 2-MLCL(12:0/0:0/15:0/26:0); enzyme: Cardiolipin-specific deacylase 1, mitochondrial; found in 2 microbes, among them Saccharomyces cerevisiae, Schizosaccharomyces pombe; source RHEA
CL(12:0/15:0/15:0/26:1(11Z)) => 2-MLCL(12:0/0:0/15:0/26:1(11Z)); enzyme: Cardiolipin-specific deacylase 1, mitochondrial; found in 2 microbes, among them Saccharomyces cerevisiae, Schizosaccharomyces pombe; source RHEA
CL(12:0/15:0/15:0/28:0) => 2-MLCL(12:0/0:0/15:0/28:0); enzyme: Cardiolipin-specific deacylase 1, mitochondrial; found in 2 microbes, among them Saccharomyces cerevisiae, Schizosaccharomyces pombe; source RHEA
CL(12:0/15:0/15:0/28:1(11Z)) => 2-MLCL(12:0/0:0/15:0/28:1(11Z)); enzyme: Cardiolipin-specific deacylase 1, mitochondrial; found in 2 microbes, among them Saccharomyces cerevisiae, Schizosaccharomyces pombe; source RHEA
CL(12:0/15:0/15:0/30:0) => 2-MLCL(12:0/0:0/15:0/30:0); enzyme: Cardiolipin-specific deacylase 1, mitochondrial; found in 2 microbes, among them Saccharomyces cerevisiae, Schizosaccharomyces pombe; source RHEA
CL(12:0/15:0/15:1(11Z)/18:0) => 2-MLCL(12:0/0:0/15:1(11Z)/18:0); enzyme: Cardiolipin-specific deacylase 1, mitochondrial; found in 2 microbes, among them Saccharomyces cerevisiae, Schizosaccharomyces pombe; source RHEA
CL(12:0/15:0/15:1(11Z)/18:1(11Z)) => 2-MLCL(12:0/0:0/15:1(11Z)/18:1(11Z)); enzyme: Cardiolipin-specific deacylase 1, mitochondrial; found in 2 microbes, among them Saccharomyces cerevisiae, Schizosaccharomyces pombe; source RHEA
CL(12:0/15:0/15:1(11Z)/18:1(9Z)) => 2-MLCL(12:0/0:0/15:1(11Z)/18:1(9Z)); enzyme: Cardiolipin-specific deacylase 1, mitochondrial; found in 2 microbes, among them Saccharomyces cerevisiae, Schizosaccharomyces pombe; source RHEA
CL(12:0/15:0/15:1(11Z)/20:0) => 2-MLCL(12:0/0:0/15:1(11Z)/20:0); enzyme: Cardiolipin-specific deacylase 1, mitochondrial; found in 2 microbes, among them Saccharomyces cerevisiae, Schizosaccharomyces pombe; source RHEA
CL(12:0/15:0/15:1(11Z)/20:1(11Z)) => 2-MLCL(12:0/0:0/15:1(11Z)/20:1(11Z)); enzyme: Cardiolipin-specific deacylase 1, mitochondrial; found in 2 microbes, among them Saccharomyces cerevisiae, Schizosaccharomyces pombe; source RHEA
CL(12:0/15:0/15:1(11Z)/20:1(13Z)) => 2-MLCL(12:0/0:0/15:1(11Z)/20:1(13Z)); enzyme: Cardiolipin-specific deacylase 1, mitochondrial; found in 2 microbes, among them Saccharomyces cerevisiae, Schizosaccharomyces pombe; source RHEA
CL(12:0/15:0/15:1(11Z)/22:0) => 2-MLCL(12:0/0:0/15:1(11Z)/22:0); enzyme: Cardiolipin-specific deacylase 1, mitochondrial; found in 2 microbes, among them Saccharomyces cerevisiae, Schizosaccharomyces pombe; source RHEA
CL(12:0/15:0/15:1(11Z)/22:1(11Z)) => 2-MLCL(12:0/0:0/15:1(11Z)/22:1(11Z)); enzyme: Cardiolipin-specific deacylase 1, mitochondrial; found in 2 microbes, among them Saccharomyces cerevisiae, Schizosaccharomyces pombe; source RHEA
CL(12:0/15:0/15:1(11Z)/22:1(9Z)) => 2-MLCL(12:0/0:0/15:1(11Z)/22:1(9Z)); enzyme: Cardiolipin-specific deacylase 1, mitochondrial; found in 2 microbes, among them Saccharomyces cerevisiae, Schizosaccharomyces pombe; source RHEA
CL(12:0/15:0/15:1(11Z)/24:0) => 2-MLCL(12:0/0:0/15:1(11Z)/24:0); enzyme: Cardiolipin-specific deacylase 1, mitochondrial; found in 2 microbes, among them Saccharomyces cerevisiae, Schizosaccharomyces pombe; source RHEA